L-methionine biosynthesis via de novo pathway in Thermotoga neapolitana (strain ATCC 49049 / DSM 4359 / NBRC 107923 / NS-E)

Class: Amino-acid biosynthesis

Sub-pathway: O-acetyl-L-homoserine from L-homoserine
Step 1 of 1: Homoserine O-acetyltransferase, gene metAA (CTN_1695), UniProt B9KA88, EC 2.3.1.31
  L-homoserine + acetyl-CoA = O-acetyl-L-homoserine + CoA [RHEA:13701]
  Location: Cytoplasm
  Function: Transfers an acetyl group from acetyl-CoA to L-homoserine, forming acetyl-L-homoserine.
  Evidence for the pathway: by sequence model
